CGAS
Organism: Homo sapiens

Complexes listed under this subunit:
CGAS x2 [PDB; PDB:8img, PDB:7ftg, PDB:5vdv, PDB:7ftt, PDB:6lrk, PDB:9j2w, PDB:6lre, PDB:7fug]